BirA regulon
Marinobacter sp. ELB17, RegPrecise 3

Biological process: Biotin biosynthesis
Effector: Biotin
Regulator family: BirA
Regulator locus tag: MELB17_20286
Regulog: BirA - Oceanospirillales/Alteromonadales
Regulator type: Transcription factor
Regulation mode: repressor
Size: 7 genes in 3 operons
Method: comparative genomics reconstruction; positions are relative to the first gene's start codon

Regulated operons:
Operon bioA
  Site: CTGTTAACT-(14)-GGTTAACAG at -78 (score 7)
  bioA (MELB17_04752): Adenosylmethionine-8-amino-7-oxononanoate aminotransferase (EC 2.6.1.62)
Operon bioB-MELB17_06984-bioH-bioC-bioD
  Sites: CTGTTAACC-(14)-GGTTGACAG at -102 (score 8.1); CCGTAAACC-(14)-GGTTAACAG at -40 (score 7.5)
  bioB (MELB17_06979): Biotin synthase (EC 2.8.1.6)
  MELB17_06984: 8-amino-7-oxononanoate synthase
  bioH (MELB17_06989): Biotin synthesis protein BioH
  bioC (MELB17_06994): Biotin synthesis protein BioC
  bioD (MELB17_06999): Dethiobiotin synthetase (EC 6.3.3.3)
Operon COG1040
  Sites: CTGTTAACC-(14)-GGTTTACGG at -41 (score 7.5); CTGTCAACC-(14)-GGTTAACAG at 21 (score 8.1)
  COG1040 (MELB17_06974): Competence protein F homolog, phosphoribosyltransferase domain
